emeriamine
organism not stated, Comparative Toxicogenomics Database, MeSH C045761

Emeriamine results in decreased activity of protein:
- CPT2 (PMID 12439634)
